One subsystem of Richards2016 - Genome-scale metabolic reconstruction of Methanococcus maripaludis (iMR539) (BioModels BIOMD0000001099), a genome-scale metabolic model of Methanococcus maripaludis: 1 reaction and 1 gene.

1. L-methionine:oxidized-thioredoxin S-oxidoreductase, EC 1.8.4.13, 1.8.4.14
   trdox + L-Methionine + H2O ⇌ trdrd + L-Methionine S-oxide  (cytosol)
   Genes: MMP0848

Subsystem: Peptide Methionine Sufoxide Reductase